One subsystem of OptFlux repository model AraGEM, a genome-scale metabolic model of Arabidopsis thaliana: 1 reaction.

- Prephenate + NAD+ → 3-(4-Hydroxyphenyl)pyruvate + CO2_c + NADH + H+_c in the cytosol. Prephenate:NAD+ oxidoreductase(decarboxylating) (EC 1.3.1.43), no gene assigned.

Subsystem: Phenylalanine, tyrosine and tryptophan biosynthesis (triptophan)